Antibiotic biosynthesis in Streptomyces tokunonensis

Class: Antibiotic biosynthesis

Member: Cobalamin-dependent radical SAM methyltransferase TokK, gene tokK, UniProt A0A6B9HEI0, EC 2.1.1.-
  Cofactors: [4Fe-4S] cluster, cob(II)alamin
  Function: Methyltransferase involved in the biosynthesis of the beta-lactam carbapenem antibiotic asparenomycin (PubMed:31774078). Catalyzes three consecutive S-adenosyl-L-methionine-dependent methylations to build out the C6-isopropyl side chain in a stereocontrolled manner (PubMed:31774078, PubMed:35110734, PubMed:36042702, PubMed:36321632).
  Evidence for the pathway: curator inference (PMID:31774078)
